Curated chemical-gene interactions, Comparative Toxicogenomics Database
Organism: Rattus norvegicus

Effects on cell and tissue processes:
- [the compound co-treated with Urethane] results in increased regulation of blood pressure, in Blood Vessels (PMID 2900909)

Compound: IPS 339 (MeSH C014898)
